Type: protein
Organism: Homo sapiens

Targets:
1. [this protein] down-regulates the activity of Cullin 1-RBX1-Skp1 (complex) by binding. PMID 23263282
2. [this protein] destabilizes TELO2 by binding. PMID 23263282
3. [this protein] destabilizes TTI1 by binding. PMID 23263282

Regulator: FBXO9
Identifier: Q9UK97
Protein name: F-box only protein 9